Organism: Shewanella sp. (strain MR-7)

Member: Formate--tetrahydrofolate ligase, gene fhs (Shewmr7_3469), UniProt Q0HR05, EC 6.3.4.3
  (6S)-5,6,7,8-tetrahydrofolate + formate + ATP = (6R)-10-formyltetrahydrofolate + ADP + phosphate [RHEA:20221]
  Evidence for the pathway: by sequence model
Member: Bifunctional protein FolD, gene folD (Shewmr7_2565), UniProt Q0HTK5, EC 1.5.1.5, 3.5.4.9
  (6R)-5,10-methylene-5,6,7,8-tetrahydrofolate + NADP(+) = (6R)-5,10-methenyltetrahydrofolate + NADPH [RHEA:22812]
  (6R)-5,10-methenyltetrahydrofolate + H2O = (6R)-10-formyltetrahydrofolate + H(+) [RHEA:23700]
  Evidence for the pathway: by sequence model
Member: Serine hydroxymethyltransferase, gene glyA (Shewmr7_1160), UniProt Q0HXJ6, EC 2.1.2.1
  (6R)-5,10-methylene-5,6,7,8-tetrahydrofolate + glycine + H2O = (6S)-5,6,7,8-tetrahydrofolate + L-serine [RHEA:15481]
  Cofactors: pyridoxal 5'-phosphate
  Location: Cytoplasm
  Function: Catalyzes the reversible interconversion of serine and glycine with tetrahydrofolate (THF) serving as the one-carbon carrier. This reaction serves as the major source of one-carbon groups required for the biosynthesis of purines, thymidylate, methionine, and other important biomolecules. Also exhibits THF-independent aldolase activity toward beta-hydroxyamino acids, producing glycine and aldehydes, via a retro-aldol mechanism.
  Evidence for the pathway: by sequence model

Pathway: tetrahydrofolate interconversion (one-carbon metabolism) in Shewanella sp. (strain MR-7).
